Relations of Homo sapiens RBM12 in Comparative Toxicogenomics Database, through Pathway Commons
This database curates links between chemicals and genes. Its gene-to-gene pairs are inferred by rule, often only because both genes are linked to the same chemical, so the cited papers may not show a direct effect.

RBM12 has its expression controlled by NOG [PMID 27188386].
RBM12 has its state changed by ABCB1 [PMID 25728017, 28903495]; ABCC1 [PMID 12018890, 23052202, 26598702]; ALAD [PMID 16341691, 19515364, 20510440, 28903495, 30025905, 30081045]; ALDH2 [PMID 28212632, 28903495]; AQP9 [PMID 15336539, 16968895, 19100828, 23563754, 25953102, 26598702]; BACH1 [PMID 28903495, 36096218]; CSF3 [PMID 22940758, 26598702]; GCLM [PMID 25728017, 28903495]; GSTT1 [PMID 25728017, 28903495]; HECTD4 [PMID 28212632, 28903495]; MT2A [PMID 22005883, 28903495]; MYL2 [PMID 28212632, 28903495]; OGA; SLC11A2 [PMID 25483413, 28903495]; SLC2A1 [PMID 17064664, 26598702]; SLC4A7 [PMID 17687451, 28903495]; STIM1 [PMID 24953315, 28903495]; TRPC1 [PMID 24953315, 28903495]; VDR [PMID 19515364, 20692022, 23433214, 28903495].
RBM12 is affected by (-)-demecolcine [PMID 23649840]; 17beta-estradiol [PMID 31614463]; 2-methylcholine [PMID 21179406]; Arsenic Trioxide [PMID 26598702]; Copper [PMID 20971185]; FR900359 [PMID 37730182]; Gold [PMID 25523186]; Vincristine [PMID 23649840]; aflatoxin B1 [PMID 27153756]; aristolochic acid A [PMID 33212167]; atrazine [PMID 22378314]; benzo[a]pyrene [PMID 20064835, 27901495]; benzo[a]pyrene diol epoxide I [PMID 20382639, 26238291]; bisphenol A [PMID 33670352]; butan-1-ol [PMID 29432896]; carbamazepine [PMID 25979313]; cobalt dichloride [PMID 19376846]; deoxynivalenol [PMID 31863870]; dioxygen [PMID 24236059]; dorsomorphin [PMID 27188386]; doxorubicin [PMID 29803840]; enzyme inhibitor [PMID 23301498]; ethyl methanesulfonate [PMID 23649840]; formaldehyde [PMID 23649840]; lead(0) [PMID 28903495].
RBM12 is affected by leflunomide [PMID 28988120]; methyl methanesulfonate [PMID 23649840]; methylarsonous acid [PMID 23487506]; nickel dichloride [PMID 17312168]; ozone [PMID 35430440]; phenylmercury acetate [PMID 26272509, 27188386]; quercetin [PMID 21632981, 35688186]; resorcinol [PMID 22623647]; ribonucleotide; tert-butyl hydroperoxide [PMID 15336504]; thapsigargin [PMID 22378314]; tunicamycin [PMID 22378314, 29453283]; urethane [PMID 28818685]; valproic acid [PMID 17292431, 20546886, 23179753, 25979313, 26272509, 27188386].